Gypa (MGI:MGI:95880)
GO-CAM causal activity model. Organism: Mus musculus.

Annotated activities:
- Gypa has identical protein binding; input Gypa; occurs in erythrocyte [physical interaction: PMID 12940824]
- Gypa acts causally upstream of or within regulation of response to osmotic stress [mutant phenotype: PMID 12940824]
Other statements:
- Gypa (located in external side of plasma membrane) [direct assay: PMID 10848813]
- Gypa (located in plasma membrane (part of erythrocyte)) [direct assay: PMID 10848813]